MNXR145671: 3-deoxy-D-manno-octulosonic acid transferase III (LPS core biosynthesis)

Reaction: CMP + inner core oligosaccharide-lipid A with Kdo(III) (E. coli) + H(+) = CMP-3-deoxy-beta-D-manno-octulosonate + phospho-heptosyl-phospho-heptosyl-heptosyl-Kdo2-lipidA
Mass and charge balanced.
Compounds:
- CMP (MNXM1103302; chebi:60377), C9H12N3O8P, charge -2, SMILES NC1=NC(=O)N([C@@H]2O[C@H](COP(=O)([O-])[O-])[C@@H](O)[C@H]2O)C=C1
- inner core oligosaccharide-lipid A with Kdo(III) (E. coli) (MNXM1103668; metacycM:CPD0-2257), C139H241N2O70P4, charge -11, SMILES CCCCCCCCCCCCCC(=O)O[C@H](CCCCCCCCCCC)CC(=O)O[C@@H]1[C@@H](NC(=O)C[C@@H](CCCCCCCCCCC)OC(=O)CCCCCCCCCCC)[C@H](OC[C@H]2O[C@H](OP(=O)([O-])[O-])[C@H](NC(=O)C[C@H](O)CCCCCCCCCCC)[C@@H](OC(=O)C[C@H](O)CCCCCCCCCCC)[C@@H]2O)O[C@H](CO[C@]2(C(=O)[O-])C[C@@H](O[C@]3(C(=O)[O-])C[C@@H](O[C@]4(C(=O)[O-])C[C@@H](O)[C@@H](O)[C@@H]([C@H](O)CO)O4)[C@@H](O)[C@@H]([C@H](O)CO)O3)[C@@H](O[C@H]3O[C@H]([C@H](O)CO)[C@@H](OP(=O)([O-])[O-])[C@H](O[C@@H]4O[C@H]([C@H](O)CO[C@H]5O[C@H]([C@@H](O)CO)[C@@H](O)[C@H](O)[C@@H]5O)[C@@H](OP(=O)([O-])[O-])[C@H](O)[C@@H]4O)[C@@H]3O)[C@@H]([C@H](O)CO)O2)[C@H]1OP(=O)([O-])[O-]
- H(+) (MNXM1; mnx:PROTON), H, charge 1, SMILES [H+]
- CMP-3-deoxy-beta-D-manno-octulosonate (MNXM1364525; chebi:85987), C17H24N3O15P, charge -2, SMILES NC1=NC(=O)N([C@@H]2O[C@H](COP(=O)([O-])O[C@@]3(C(=O)[O-])C[C@@H](O)[C@@H](O)[C@@H]([C@H](O)CO)O3)[C@@H](O)[C@H]2O)C=C1
- phospho-heptosyl-phospho-heptosyl-heptosyl-Kdo2-lipidA (MNXM75133; metacycM:CPD0-2239), C131H230N2O63P4, charge -10, SMILES CCCCCCCCCCCCCC(=O)O[C@H](CCCCCCCCCCC)CC(=O)O[C@@H]1[C@@H](NC(=O)C[C@@H](CCCCCCCCCCC)OC(=O)CCCCCCCCCCC)[C@H](OC[C@H]2O[C@H](OP(=O)([O-])[O-])[C@H](NC(=O)C[C@H](O)CCCCCCCCCCC)[C@@H](OC(=O)C[C@H](O)CCCCCCCCCCC)[C@@H]2O)O[C@H](CO[C@]2(C(=O)[O-])C[C@@H](O[C@]3(C(=O)[O-])C[C@@H](O)[C@@H](O)[C@@H]([C@H](O)CO)O3)[C@@H](O[C@H]3O[C@H]([C@@H](O)CO)[C@@H](OP(=O)([O-])[O-])[C@H](O[C@@H]4O[C@H]([C@H](O)CO[C@H]5O[C@H]([C@@H](O)CO)[C@@H](O)[C@H](O)[C@@H]5O)[C@@H](OP(=O)([O-])[O-])[C@H](O)[C@@H]4O)[C@@H]3O)[C@@H]([C@H](O)CO)O2)[C@H]1OP(=O)([O-])[O-]

The same reaction in each source database:
- ModelSEED rxn08954 (3-deoxy-D-manno-octulosonic acid transferase III (LPS core biosynthesis); MOAT3C): CMP-KDO + phospho-heptosyl-phospho-heptosyl-heptosyl-kdo2-lipidA = CMP + H+ + kdo-phospho-heptosyl-phospho-heptosyl-heptosyl-kdo2-lipidA
- VMH MOAT3C: CMP-3-deoxy-D-manno-octulosonate + phospho-heptosyl-phospho-heptosyl-heptosyl-kdo2-lipidA => h + CMP + kdo-phospho-heptosyl-phospho-heptosyl-heptosyl-kdo2-lipidA
